Data on one enzyme class from the literature (BRENDA) (part 2 of 2)
Reaction: ATP + 5-oxo-L-proline + 2 H2O = ADP + phosphate + L-glutamate

Mochizuki, K. Purification and characterization of 5-oxo-L-prolinase from Paecilomyces varioti F-1, an ATP-dependent hydrolase active with L-2-oxothiazolidine-4-carboxylic acid (1999), Arch. Microbiol., 172, 182-185.
Organisms: Alcaligenes sp., Alcaligenes sp. F-137, Paecilomyces variotii, Paecilomyces variotii F-1, Pseudomonas putida, Rattus norvegicus
Natural substrates and products: 5-oxo-L-proline + H2O + ATP -> L-glutamate + ADP + phosphate [Rattus norvegicus, Paecilomyces variotii, Pseudomonas putida, Alcaligenes sp., Paecilomyces variotii F-1, Alcaligenes sp. F-137]
Substrates and products: L-2-oxothiazolidine-4-carboxylate + H2O + ATP -> L-cysteine + ADP + phosphate [Rattus norvegicus, Paecilomyces variotii, Pseudomonas putida, Alcaligenes sp., Paecilomyces variotii F-1, Alcaligenes sp. F-137]; L-2-oxothiazolidine-4-carboxylic acid + H2O -> L-cysteine + ADP + phosphate [Rattus norvegicus, Pseudomonas putida]; CTP, TTP and UTP are no substrates [Paecilomyces variotii, Paecilomyces variotii F-1]
Metals and ions: FeSO4 (1 mM , relative activity 113%) [Paecilomyces variotii]; K+ [Rattus norvegicus, Paecilomyces variotii, Pseudomonas putida]; Mg2+ [Rattus norvegicus, Paecilomyces variotii]; Mn2+ [Rattus norvegicus]; Mn2+ (1 mM MnCl2, relative activity 144%) [Paecilomyces variotii]
Activators (+): NH2OH-HCl (1 mM, relative activity 109%) [Paecilomyces variotii]
Inhibitors (-): AgNO3 [Paecilomyces variotii]; CuSO4 [Paecilomyces variotii]; N-bromosuccinimide [Paecilomyces variotii]; N-ethylmaleimide [Paecilomyces variotii, Rattus norvegicus]; p-hydroxymercuribenzoate [Paecilomyces variotii, Rattus norvegicus]; ZnCl2 [Paecilomyces variotii]
KM: 0.002 mM for L-2-oxothiazolidine-4-carboxylic acid [Rattus norvegicus, Pseudomonas putida]; 0.005 mM for 5-oxo-L-proline [Rattus norvegicus]; 0.043 mM for 5-oxo-L-proline [Pseudomonas putida]; 0.07 mM for 5-oxoproline [Alcaligenes sp.]; 0.091 mM for ATP (5-oxo-L-proline as substrate) [Paecilomyces variotii]; 0.17 mM for L-2-Oxothiazolidine-4-carboxylate [Paecilomyces variotii]; 0.21 mM for ATP (L-2-oxothiazolidine-4-carboxylate as substrate) [Paecilomyces variotii]
Specific activity: 0.69 µmol/min/mg [Paecilomyces variotii]
Subunits: dimer (2 * 140000, SDS-PAGE) [Rattus norvegicus, Paecilomyces variotii]
Molecular weight: 140000 Da (2 * 140000, SDS-PAGE) [Rattus norvegicus, Paecilomyces variotii]; 260000 Da (gel filtration) [Paecilomyces variotii]
pH optimum: 7-8 [Paecilomyces variotii]
Temperature optimum: 50 °C [Paecilomyces variotii]
Temperature range: 30-55 °C [Paecilomyces variotii]
pH stability: 6.5-8.5 (most stable at pH 7.5, loses activity rapidly below pH 5.5 and above pH 9) [Paecilomyces variotii]
Thermal stability: 50 °C (64% initial activity retained at 60°C, loses all initial activity at 70°C) [Paecilomyces variotii]

Watanabe, T.; Abe, K.; Ishikawa, H.; Iijima, Y. Bovine 5-oxo-L-prolinase: simple assay method, purification, cDNA cloning, and detection of mRNA in the coronary artery (2004), Biol. Pharm. Bull., 27, 288-294.
Organisms: Bos taurus
Substrates and products: 5-oxo-L-proline + H2O + ATP -> L-glutamate + ADP + phosphate
Specific activity: 0.00195 µmol/min/mg (cytosolic fraction of kidney); 0.625 µmol/min/mg (after purification by Sepharyl S-300, Blue Sepharose and Phenyl Sepharose column chromatography)
Localisation: cytosol
Source tissue: kidney
Molecular weight: 150000 Da (SDS-PAGE)
Purification: Sepharyl S-300 gel filtration, Blue Sepharose and Phenyl Sepharose column chromatography

Ruijter, G.J.; Mourad-Baars, P.E.; Ristoff, E.; Onkenhout, W.; Poorthuis, B.J. Persistent 5-oxoprolinuria with normal glutathione synthase and 5-oxoprolinase activities (2006), J. Inherit. Metab. Dis., 29, 587.
Organisms: Homo sapiens
Application: medicine 5-oxoprolinuria is primarily associated with inborn errors of the gamma-glutamyl cycle

Ohkama-Ohtsu, N.; Oikawa, A.; Zhao, P.; Xiang, C.; Saito, K.; Oliver, D.J. A gamma-glutamyl transpeptidase-independent pathway of glutathione catabolism to glutamate via 5-oxoproline in Arabidopsis (2008), Plant Physiol., 148, 1603-1613.
Organisms: Arabidopsis thaliana
Substrates and products: 5-oxo-L-proline + ATP + H2O -> L-glutamate + ADP + phosphate (assay at 30°C, pH 9.5, reaction stopped by 20 microl acetic acid and heating for 5 min at 100°C)
Localisation: cytoplasm
Source tissue: leaf
Variants: oxp1-1 and oxp1-2, oxoprolinase knockout mutants
pH optimum: 9.5 (assay at)
Temperature optimum: 30 °C (assay at)

Kaufmann, Y.; Todorova, V.K.; Luo, S.; Klimberg, V.S. Glutamine affects glutathione recycling enzymes in a DMBA-induced breast cancer model (2008), Nutr. Cancer, 60, 518-525.
Organisms: Rattus norvegicus
Substrates and products: 5-oxo-L-proline + ATP + 2 H2O -> L-glutamate + phosphate + ADP (assay at pH 7.2, 5 mM substrate, 4°C, 20 min)
Activators (+): L-glutamine (enhanced enzyme activity in jejunal mucosa of tumor-bearing rats)
Inhibitors (-): L-glutamine (inhibition of enzyme activity in tumor tissue)
Specific activity: 1 µmol/min/mg (measured in tumor tissue after treatment with dietary glutamine); 1.25 µmol/min/mg (measured in jejunal mucosa in DMBA-teated rats with tumor); 2.5 µmol/min/mg (measured in tumor tissue); 2.91 µmol/min/mg (measured in jejunal mucosa in DMBA-treated rats without tumor); 3 µmol/min/mg (measured in jejunal mucosa after treatment with dietary glutamine in DMBA-treated rats without tumor); 3.75 µmol/min/mg (measured in jejunal mucosa in normal rats); 4.17 µmol/min/mg (measured in jejunal mucosa after treatment with dietary glutamine in normal rats); 4.33 µmol/min/mg (measured in jejunal mucosa after treatment with dietary glutamine in DMBA-treated rats with tumor)
Source tissue: breast cancer cell; jejunal mucosa
pH optimum: 7.2 (assay at)
Temperature optimum: 4 °C (assay at)

Kumar, A.; Bachhawat, A.K. A futile cycle, formed between two ATP-dependant gamma-glutamyl cycle enzymes, gamma-glutamyl cysteine synthetase and 5-oxoprolinase: the cause of cellular ATP depletion in nephrotic cystinosis? (2010), J. Biosci., 35, 21-25.
Organisms: Homo sapiens
Application: medicine (occurrence of a futile cycle in patients with cystinosis. The enzyme gamma-glutamyl cysteine synthetase, in the absence of cysteine, forms 5-oxoproline instead of the normal substrate, gamma-glutamyl cysteine, and the 5-oxoproline is converted into glutamate by the ATP-dependant enzyme, 5-oxoprolinase. In cysteine-limiting conditions, glutamate is cycled back into glutamate via 5-oxoproline at the cost of two ATP molecules without production of glutathione and is the cause of the decreased levels of glutathione synthesis, as well as the ATP depletion observed in these cells)

Kumar, A.; Bachhawat, A.K. OXP1/YKL215c encodes an ATP-dependent 5-oxoprolinase in Saccharomyces cerevisiae: functional characterization, domain structure and identification of actin-like ATP-binding motifs in eukaryotic 5-oxoprolinases (2010), FEMS Yeast Res., 10, 394-401.
Organisms: Saccharomyces cerevisiae
Substrates and products: 5-oxo-L-proline + H2O + ATP -> L-glutamate + ADP + phosphate (ATP is required)
Metals and ions: enzyme requires ATP, a monovalent cation such as K+ or NH4+ and a divalent cation such as Mg2+ or Mn2+
Function: physiological function (comparison of the growth of 5-oxoprolinase deletion strains with wild-type strains in a variety of growth conditions does not yield any discernible phenotypes. Cells of glutamate auxotroph aco1D strain expressing OXP1 are able to grow on 5-oxoproline, although the growth is very slow)
Variants: subunit consists of two distinct domains HyuA and HyuB. Cells of a met15 deletion strain expressing either the HyuA or the HyuB domains alone cannot utilize 5-oxoproline sulfur analogue OTC as sole source of sulfur. Cells coexpressing both HyuA and HyuB domains are able to grow on OTC as a sole source of sulfur, similar to cells expressing full-length yeast 5-oxoprolinase gene
Subunits: dimer (2 * 140000, SDS-PAGE)
Molecular weight: 140000 Da (2 * 140000, SDS-PAGE); 280000 Da (gel filtration)
Cloning: expression in Saccharamyces cerevisiae, N-terminally His-tagged
Purification: recombinant protein

Almaghlouth, I.; Mohamed, J.; Al-Amoudi, M.; Al-Ahaidib, L.; Al-Odaib, A.; Alkuraya, F. 5-Oxoprolinase deficiency: report of the first human OPLAH mutation (2012), Clin. Genet., 82, 193-196.
Organisms: Homo sapiens
Natural substrates and products: ATP + 5-oxo-L-proline + 2 H2O -> ADP + phosphate + L-glutamate
Cofactors: ATP
Metals and ions: Mg2+ (required)
Function: malfunction (inherited 5-oxoprolinase deficiency is a rare 5-oxoprolinase deficiency is an extremely rare disorder of the gamma-glutamyl cycle characterised by 5-oxoprolinuria, heterogeneity of the clinical presentation which ranges from normal to significant neurological involvement, genotype-phenotype correlation, phenotypes, overview); metabolism (the enzyme is involved in the gamma-glutamyl cycle, a six-enzyme cycle that represents the primary pathway for glutathione synthesis and degradation)

Calpena, E.; Deshpande, A.A.; Yap, S.; Kumar, A.; Manning, N.J.; Bachhawat, A.K.; Espinos, C. New insights into the genetics of 5-oxoprolinase deficiency and further evidence that it is a benign biochemical condition (2015), Eur. J. Pediatr., 174, 407-411.
Organisms: Homo sapiens
Function: malfunction (inherited 5-oxoprolinase deficiency is a rare inborn condition characterised by 5-oxoprolinuria. Three enzyme mutations are involved: p.H870Pfs in a homozygous state, which results in a truncated protein, and two heterozygous missense changes, S323R and V1089I)
Variants: D1241V (naturally occuring mutation, leading to 5-oxoprolinase deficiency); G860R (naturally occuring mutation, leading to 5-oxoprolinase deficiency); in a yeast in vivo growth assay mutations S323R, G860R, and D1241V affect the activity of the enzyme; S323R (naturally occuring mutation, leading to 5-oxoprolinase deficiency); V1089I (naturally occuring mutation, not involved into 5-oxoprolinase deficiency)
Cloning: genotyping

Vetter, A.M.; Helmecke, J.; Schomburg, D.; Neumann-Schaal, M. The impact of pyroglutamate Sulfolobus acidocaldarius has a growth advantage over Saccharolobus solfataricus in glutamate-containing media (2019), Archaea, 2019, 3208051 .
Organisms: Saccharolobus solfataricus, Saccharolobus solfataricus ATCC 35092, Saccharolobus solfataricus DSM 1617, Saccharolobus solfataricus JCM 11322, Saccharolobus solfataricus P2, Sulfolobus acidocaldarius, Sulfolobus acidocaldarius ATCC 33909, Sulfolobus acidocaldarius DSM 639, Sulfolobus acidocaldarius JCM 8929, Sulfolobus acidocaldarius NBRC 15157, Sulfolobus acidocaldarius NCIMB 11770
Natural substrates and products: ATP + 5-oxo-L-proline + 2 H2O -> ADP + phosphate + L-glutamate [Saccharolobus solfataricus, Sulfolobus acidocaldarius, Saccharolobus solfataricus P2, Sulfolobus acidocaldarius DSM 639, Saccharolobus solfataricus JCM 11322, Saccharolobus solfataricus ATCC 35092, Sulfolobus acidocaldarius ATCC 33909, Saccharolobus solfataricus DSM 1617, Sulfolobus acidocaldarius NBRC 15157, Sulfolobus acidocaldarius NCIMB 11770, Sulfolobus acidocaldarius JCM 8929]
Cofactors: ATP [Saccharolobus solfataricus, Sulfolobus acidocaldarius]
Function: malfunction (5-oxo-L-proline is a competitive inhibitor for glutamate transport in Sulfolobus solfataricus. The growth inhibiting effect of 5-oxo-L-proline on the cell culture is not only due to the loss of available carbon, because its addition to a growing culture can lead to cell death) [Saccharolobus solfataricus]; metabolism (comparison of the effect of 5-oxoproline on the growth of Sulfolobus solfataricus and the closely related crenarchaeon Sulfolobus acidocaldarius. Sulfolobus solfataricus shows intracellular accumulation of 5-oxoproline and crude cell extract assays show a less effective degradation of 5-oxoproline. Sulfolobus acidocaldarius seems to be less versatile regarding carbohydrates and prefers peptidolytic growth compared to Sulfolobus solfataricus. Concludingly, Sulfolobus acidocaldarius exhibits a more efficient utilization of 5-oxoproline and is not inhibited by this compound, making it a better candidate for applications with glutamate-containing media at high temperatures) [Saccharolobus solfataricus, Sulfolobus acidocaldarius]; glutamate is spontaneously converted into 5-oxoproline in a pH range of pH 2 to 3.5 and at temperatures above room temperature. This makes many thermoacidophiles, like, for example, Sulfolobus solfataricus, less suitable for a number of biotechnological approaches due to 5-oxoproline-induced growth restriction [Sulfolobus acidocaldarius]; glutamate is spontaneously converted into 5-oxoproline in a pH range of pH 2 to 3.5 and at temperatures above room temperature. This makes many thermoacidophiles, like, for example, Sulfolobus solfataricus, less suitable for a number of biotechnological approaches due to pyroglutamate-induced growth restriction [Saccharolobus solfataricus]; physiological function (5-oxoprolinase catalyses the ATP-dependent conversion of 5-oxoproline to glutamate) [Sulfolobus acidocaldarius]; physiological function (5-oxoprolinase catalyses the ATP-dependent conversion of 5-oxoproline, i.e. pyroglutamate, to glutamate) [Saccharolobus solfataricus]
Source tissue: Sulfolobus acidocaldarius is able to grow on 24 mM 5-oxo-L-proline, reaching a maximum cell dry weight of 0.64 g/l and a maximum growth rate of 0.055/h within 96 h of cultivation [Sulfolobus acidocaldarius]; Sulfolobus solfataricus does not grow at all on 24 mM 5-oxo-L-proline as a sole carbon source and in the presence of 14 mM 5-oxo-L-proline, neither as supplement nor after addition to a growing culture [Saccharolobus solfataricus]
pH optimum: 6.5 (assay at) [Saccharolobus solfataricus, Sulfolobus acidocaldarius]
Temperature optimum: 65 °C (assay at) [Saccharolobus solfataricus, Sulfolobus acidocaldarius]

Oke, M.; Oni, O.; Bello, R.; Samuel-Omoyajowo, K.; Senbadejo, T. Structure-function relationships of the 5-oxoprolinase subunit A guiding biological sciences students down the path less traveled (2019), Biochem. Mol. Biol. Educ., 47, 620-631 .
Organisms: Pseudomonas aeruginosa, Pseudomonas aeruginosa 1C, Pseudomonas aeruginosa ATCC 15692, Pseudomonas aeruginosa CIP 104116, Pseudomonas aeruginosa DSM 22644, Pseudomonas aeruginosa JCM 14847, Pseudomonas aeruginosa LMG 12228, Pseudomonas aeruginosa PRS 101
Natural substrates and products: ATP + 5-oxo-L-proline + 2 H2O -> ADP + phosphate + L-glutamate [Pseudomonas aeruginosa, Pseudomonas aeruginosa ATCC 15692, Pseudomonas aeruginosa 1C, Pseudomonas aeruginosa PRS 101, Pseudomonas aeruginosa DSM 22644, Pseudomonas aeruginosa CIP 104116, Pseudomonas aeruginosa LMG 12228, Pseudomonas aeruginosa JCM 14847]
Cofactors: ATP [Pseudomonas aeruginosa]
Metals and ions: Mg2+ (required) [Pseudomonas aeruginosa]
Function: evolution (phylogenetic analysis suggests a relationship between taxonomic grouping and PxpA oligomerization) [Pseudomonas aeruginosa]; subunit A, PxpA, associates with the subunit B and C complex, PxpBC, to form a functional 5-oxoprolinase enzyme for conversion of 5-oxoproline to L-glutamate. PxpBC catalyses the first step of the reaction, which is phosphorylation of 5-oxoproline. PxpA is involved in the last two steps of the reaction: decyclization of the labile phosphorylated 5-oxoproline to the equally labile gamma-glutamylphosphate, and subsequent dephosphorylation to L-glutamate. Structural bioinformatics analysis of four putative PxpA structures reveal that PxpA adopts a non-canonical TIM barrel fold with well-characterized TIM barrel enzyme features. Structure-function relationships of 5-oxoprolinase subunit A, overview. PxpA forms a tunnel upon ligand binding, thus suggesting that the PxpABC complex employs the mechanism of substrate channeling to protect labile intermediates. Active site structure of PxpA [Pseudomonas aeruginosa]
Subunits: structural bioinformatics analysis of four putative PxpA structures reveal that PxpA adopts a non-canonical TIM barrel fold with well-characterized TIM barrel enzyme features. Structure-function relationships of 5-oxoprolinase subunit A. Four putative PxpA three-dimensional structures are determined by structural genomics initiatives [Pseudomonas aeruginosa]
Crystal structure: crystal structure analysis, PDB ID 2XU2, and structure comparisons, structure-function relationships of 5-oxoprolinase subunit A, overview [Pseudomonas aeruginosa]
Cloning: gene pxpA3, phylogenetic analysis [Pseudomonas aeruginosa]

Yang, P.; Chen, Y.; Wu, H.; Fang, W.; Liang, Q.; Zheng, Y.; Olsson, S.; Zhang, D.; Zhou, J.; Wang, Z.; Zheng, W. The 5-oxoprolinase is required for conidiation, sexual reproduction, virulence and deoxynivalenol production of Fusarium graminearum (2018), Curr. Genet., 64, 285-301 .
Organisms: Fusarium graminearum, Fusarium graminearum PH-1
Natural substrates and products: ATP + 5-oxo-L-proline + 2 H2O -> ADP + phosphate + L-glutamate [Fusarium graminearum, Fusarium graminearum PH-1]
Cofactors: ATP [Fusarium graminearum]
Metals and ions: Mg2+ (required) [Fusarium graminearum]
Function: evolution (detailed phylogenetic analysis of 5-oxoprolinases, overview) [Fusarium graminearum]; malfunction (deletion of FgOXP1 or FgOXP2 in Fusarium graminearum leads to significant defects in its virulence on wheat, likely caused by an observed decreased deoxynivalenol (DON, a mycotoxin) production in the gene deletion mutant strains. DON is one of the best characterized virulence factors of Fusarium graminearum. The FgOXP2 deletion mutant strains are also defective in conidiation and sexual reproduction while the FgOXP1 deletion mutant strains are normal for those phenotypes. Double deletion of FgOXP1 and FgOXP2 leads to more severe defects in conidiation, DON production and virulence on plants, suggesting that both FgOXP1 and FgOXP2 play a role in fungal development and plant colonization. Although transformation of the enzyme from Magnaporthe oryzae wild-type strain 70-15, MoOXP1, into DELTAFgoxp1 is able to complement DELTAFgoxp1, transformation of MoOXP1 into DELTAFgoxp2 fails to restore its defects in sexual development, DON production, and pathogenicity. Defects noticed in the gene deletion mutant strains of 5-oxoprolinase in Fusarium graminearum are caused by the affected gamma-glutamyl cycle, phenotypes, overview) [Fusarium graminearum]; malfunction (deletion of FgOXP1 or FgOXP2 in Fusarium graminearum leads to significant defects in its virulence on wheat, likely caused by an observed decreased deoxynivalenol (DON, a mycotoxin) production in the gene deletion mutant strains. DON is one of the best characterized virulence factors of Fusarium graminearum. The FgOXP2 deletion mutant strains are also defective in conidiation and sexual reproduction while the FgOXP1 deletion mutant strains are normal for those phenotypes. Double deletion of FgOXP1 and FgOXP2 leads to more severe defects in conidiation, DON production and virulence on plants, suggesting that both FgOXP1 and FgOXP2 play a role in fungal development and plant colonization. Although transformation of the enzyme from Magnaporthe oryzae wild-type strain 70-15, MoOXP1, into DELTAFgoxp1, transformation of MoOXP1 into DELTAFgoxp2 fails to restore its defects in sexual development, DON production, and pathogenicity. Defects noticed in the gene deletion mutant strains of 5-oxoprolinase in Fusarium graminearum are caused by the affected gamma-glutamyl cycle, phenotypes, overview) [Fusarium graminearum]; physiological function (5-oxoprolinase is required for conidiation, sexual reproduction, virulence, and deoxynivalenol production of Fusarium graminearum. Both isozymes FgOXP1 and FgOXP2 play a role in fungal development and plant colonization. FgOXP1 and FgOXP2 function differentially in deoxynivalenol DON production and in sexual reproduction of Fusarium graminearum, overview) [Fusarium graminearum]; physiological function (5-oxoprolinase is required for conidiation, sexual reproduction, virulence, and deoxynivalenol production of Fusarium graminearum. Both isozymes FgOXP1 and FgOXP2 play a role in fungal development and plant colonization. FgOXP1 and FgOXP2 function differentially in deoxynivalenol DON production and in sexual reproduction of Fusarium graminearum, overview. A clearly much stronger role for Oxp2 in perithecia and ascus formation) [Fusarium graminearum]
Localisation: cytoplasm [Fusarium graminearum]; isozymes FgOxp1 and FgOxp2 have different intracellular distributions. No matter during which developmental stage, GFP-tagged FgOxp2 localizes evenly in the cytoplasm but not to vacuoles, while GFP-tagged FgOxp1 localizes in the cytoplasm much more unevenly. During matured conidial stage, FgOxp1-GFP often accumulates into spherical structures in clustered pattern, and during the vegetative hypha stage, some GFP-tagged FgOxp1 even accumulates close to vacuoles as bright dots [Fusarium graminearum]; vacuole [Fusarium graminearum]
Source tissue: ascus [Fusarium graminearum]; FgOxp1 shows a low level of expression in perithecia, asci rosettes, and ascus [Fusarium graminearum]; mycelium [Fusarium graminearum]; perithecium [Fusarium graminearum]
Variants: construction of isozyme FgOXP1 deletion mutant, DELTAFgoxp1, and of double deletion mutant DELTAFgoxp1/Fgoxp2. Construction of GFP-tagged FgOXP1/2 complementary strains of Fusarium graminearum [Fusarium graminearum]; construction of isozyme FgOXP2 deletion mutant, DELTAFgoxp2, and of double deletion mutant DELTAFgoxp1/Fgoxp2. Construction of GFP-tagged FgOXP1/2 complementary strains of Fusarium graminearum [Fusarium graminearum]
Subunits: domain architecture, overview [Fusarium graminearum]
Cloning: gene FGSG_04902, phylogenetic analysis [Fusarium graminearum]; gene FGSG_10203, sequence comparisons and phylogenetic analysis [Fusarium graminearum]

Niehaus, T.D.; Elbadawi-Sidhu, M.; de Crecy-Lagard, V.; Fiehn, O.; Hanson, A.D. Discovery of a widespread prokaryotic 5-oxoprolinase that was hiding in plain sight (2017), J. Biol. Chem., 292, 16360-16367 .
Organisms: Bacillus subtilis, Bacillus subtilis 168
Natural substrates and products: ATP + 5-oxo-L-proline + 2 H2O -> ADP + phosphate + L-glutamate [Bacillus subtilis, Bacillus subtilis 168]
Cofactors: ATP [Bacillus subtilis]
Metals and ions: Mg2+ (required) [Bacillus subtilis]
Function: evolution (comparative analysis of prokaryotic genomes shows that the gene encoding pyroglutamyl peptidase, which removes N-terminal 5-oxoproline residues, clusters in diverse genomes with genes specifying homologs of a fungal lactamase (renamed prokaryotic 5-oxoprolinase A, pxpA) and homologs of allophanate hydrolase subunits (renamed pxpB and pxpC). 5-Oxoproline is a major universal metabolite damage product and its disposal systems are common in all domains of life) [Bacillus subtilis]; malfunction (inactivation of Bacillus subtilis pxpA, pxpB, or pxpC genes slows growth, causes 5-oxoproline accumulation in cells and medium, and prevents use of 5-oxoproline as a nitrogen source. ATP-dependent 5-oxoprolinase activity disappears when pxpA, pxpB, or pxpC is inactivated) [Bacillus subtilis]; neither PxpA nor PxpBC alone have detectable OPase activity, only combined in equimolar amounts, they show ATP-dependent OPase activity. The activity is highly unstable, kinetic constants cannot be determined [Bacillus subtilis]
Variants: inactivation of Bacillus subtilis pxpA, pxpB, or pxpC genes, deletion mutant phenotypes, overview. Mutant pxpABC deletants lack 5-oxoprolinase activity and accumulate 5-oxoproline. 5-Oxoprolinase activity can be reconstituted in vitro by mixing recombinant Bacillus subtilis PxpA, PxpB, and PxpC proteins [Bacillus subtilis]
pH optimum: 8 (assay at) [Bacillus subtilis]
Temperature optimum: 37 °C (assay at) [Bacillus subtilis]
Stability: the activity of PxpABC is highly unstable [Bacillus subtilis]
Cloning: genes pxpA, pxpB, and pxpC, comparative genomics, genetic structure, DNA and amino acid sequence determination and analysis, sequence comparisons, recombinant expression of His-tagged pxpA, and combined expression of N-terminally or C-terminally pxpB and pxpC, in Escherichia coli strain BL21(DE3) RIPL [Bacillus subtilis]
Purification: recombinant His-tagged enzyme subunits from Escherichia coli strain BL21(DE3) RIPL by nickel affinity chromatography and desalting gel filtration [Bacillus subtilis]

Enzyme: EC 3.5.2.9: 5-oxoprolinase (ATP-hydrolysing).
Mochizuki 1999, Protein: rat [Rattus norvegicus]
Watanabe 2004, Protein: OPLAH (Q75WB5)
Ohkama-Ohtsu 2008, Protein: OXP1 (Q9FIZ7) (wild-type plants and oxp1-1 and oxp2-2 mutants)
Ohkama-Ohtsu 2008, Names used: 5-oxoprolinase; 5OPase
Kaufmann 2008, Protein: Sprague-Dawley rats, female
Kaufmann 2008, Names used: 5-oxo-L-prolinase; OPase
Kumar 2010b, Protein: OXP1 (P28273)
Kumar 2010b, Names used: OXP1
Almaghlouth 2012, Protein: OPLAH (O14841)
Almaghlouth 2012, Names used: 5-oxoprolinase; OPLAH
Calpena 2015, Protein: OPLAH (O14841)
Calpena 2015, Names used: 5-oxoprolinase; OPLAH
Vetter 2019, Protein: SSO1667 (Q97XP4) (i.e. Sulfolobus solfataricus) [Saccharolobus solfataricus, Saccharolobus solfataricus ATCC 35092, Saccharolobus solfataricus DSM 1617, Saccharolobus solfataricus JCM 11322, Saccharolobus solfataricus P2]; oplA (Q4JBP4) (MW001) [Sulfolobus acidocaldarius, Sulfolobus acidocaldarius ATCC 33909, Sulfolobus acidocaldarius DSM 639, Sulfolobus acidocaldarius JCM 8929, Sulfolobus acidocaldarius NBRC 15157, Sulfolobus acidocaldarius NCIMB 11770]
Vetter 2019, Names used: 5-oxoprolinase [Saccharolobus solfataricus, Sulfolobus acidocaldarius]; oplA [Sulfolobus acidocaldarius]; SSO1667 [Saccharolobus solfataricus]
Oke 2019, Protein: pxpA3 (Q9HVR0) (encoding subunit A) [Pseudomonas aeruginosa, Pseudomonas aeruginosa 1C, Pseudomonas aeruginosa ATCC 15692, Pseudomonas aeruginosa CIP 104116, Pseudomonas aeruginosa DSM 22644, Pseudomonas aeruginosa JCM 14847, Pseudomonas aeruginosa LMG 12228, Pseudomonas aeruginosa PRS 101]
Oke 2019, Names used: 5-oxoprolinase [Pseudomonas aeruginosa]; PA4511 [Pseudomonas aeruginosa]; PxpA (prokaryotic 5-oxoprolinase subunit A) [Pseudomonas aeruginosa]; pxpA3 [Pseudomonas aeruginosa]
Yang 2018, Protein: FGRAMPH1_01T16599 (I1RLT3), FGRAMPH1_01T07533 (I1S0H5) (FGRAMPH1_01T16599 (I1RLT3): i.e. Gibberella zeae; FGRAMPH1_01T07533 (I1S0H5): i.e. Gibberella zeae) [Fusarium graminearum, Fusarium graminearum PH-1]
Yang 2018, Names used: 5-oxoprolinase [Fusarium graminearum]; FgOXP1 [Fusarium graminearum]; FgOXP2 [Fusarium graminearum]; FGSG_04902 [Fusarium graminearum]; FGSG_10203 [Fusarium graminearum]
Niehaus 2017, Protein: pxpA (P42963), pxpB (P60495), pxpC (Q7WY77) (subunits A, B, and C) [Bacillus subtilis, Bacillus subtilis 168]
Niehaus 2017, Names used: ATP-dependent 5-oxoprolinase [Bacillus subtilis]; OPase [Bacillus subtilis]; prokaryotic 5-oxoprolinase [Bacillus subtilis]; PxpA (gene name, encoding subunit A) [Bacillus subtilis]; pxpB (gene name, encoding subunit B) [Bacillus subtilis]; pxpC (gene name, encoding subunit C) [Bacillus subtilis]